# Respiratory chain complex I (intermediate VII/650kD), mitochondrial

Organism: Homo sapiens
Source: CORUM
Cell line: primary skin fibroblasts; muscle mitochondria from patients
Purification: far western blotting; blue native page
Reference: PMID 12941961

Complex I is the first multiprotein complex of the OXPHOS system and participates in the formation of a proton gradient across the inner mitochondrial membrane coupled to transfer of electrons from NADH to ubiquinone.

Subunits (10):
- NDUFS5 (NADH:ubiquinone oxidoreductase subunit S5): NADH dehydrogenase [ubiquinone] iron-sulfur protein 5
- NDUFS7 (NADH:ubiquinone oxidoreductase core subunit S7): NADH dehydrogenase [ubiquinone] iron-sulfur protein 7, mitochondrial
- NDUFS2 (NADH:ubiquinone oxidoreductase core subunit S2): NADH dehydrogenase [ubiquinone] iron-sulfur protein 2, mitochondrial
- NDUFV2 (NADH:ubiquinone oxidoreductase core subunit V2): NADH dehydrogenase [ubiquinone] flavoprotein 2, mitochondrial
- NDUFA6 (NADH:ubiquinone oxidoreductase subunit A6): NADH dehydrogenase [ubiquinone] 1 alpha subcomplex subunit 6
- NDUFA2 (NADH:ubiquinone oxidoreductase subunit A2): NADH dehydrogenase [ubiquinone] 1 alpha subcomplex subunit 2
- NDUFS4 (NADH:ubiquinone oxidoreductase subunit S4): NADH dehydrogenase [ubiquinone] iron-sulfur protein 4, mitochondrial
- MT-ND1 (mitochondrially encoded NADH dehydrogenase 1): NADH-ubiquinone oxidoreductase chain 1
- NDUFA9 (NADH:ubiquinone oxidoreductase subunit A9): NADH dehydrogenase [ubiquinone] 1 alpha subcomplex subunit 9, mitochondrial
- NDUFS3 (NADH:ubiquinone oxidoreductase core subunit S3): NADH dehydrogenase [ubiquinone] iron-sulfur protein 3, mitochondrial

Synonyms: NADH:ubiquinone oxidoreductase (EC 1.6.5.3) subcomplex VII
Functions: mitochondrial inner membrane; oxidative phosphorylation; aerobic respiration; respiratory electron transport chain; protein-containing complex assembly; proton transmembrane transport
